Reaction: O2 + 2-Methylbutanoyl-CoA <-> 2 H2O + 2-Methylbut-2-enoyl-CoA (SABIO-RK)